Text mining of the figure suggests these Homo sapiens genes: IGF1, BMP2, SMAD5, SMAD1, GRB2, IRS1, PTEN, SMAD4, APC, CTNNB1, RUNX2, TF, PHEX, IBSP, ALK, VDR
Text mining of the figure suggests these Mus musculus genes: Smad5, Smad1, Grb2, ras, Pten, Smad4, Apc, Ctnnb1, Runx2, Phex, Ibsp, Alk, Vdr, Lrp5, Lrp6

Caption: Potential cross-talk between insulin/IGF-1, BMP2, and Wnt signaling pathways. BMP2 receptor signaling and the MEK/ERK branch of the insulin/IGF-1 signaling pathway converge on ERK1/2 kinase, which can modulate the activity of the master osteoblastogenic transcription factor, Runx2. Wnt and the PI3-K/Akt branch of the insulin/IGF-1 signaling pathway converge on GSK-3b, inhibiting GSK-3b kinase activity and reducing its constitutive phosphorylation of β-catenin. Unphosphorylated β-catenin is not readily degraded and can accumulate in the nucleus, where it acts as a pro-osteoblastogenic transcription factor by regulating transcription of Runx2 and other genes.
Paper: Contributions of the Insulin/Insulin-Like Growth Factor-1 Axis to Diabetic Osteopathy. John L. Fowlkes, et al. J Diabetes Metab. ;1(3):S1-003. PMC3593087, F3
Pathway figure: Cross-talk between insulin/IGF-1, BMP2, and Wnt signaling pathways
